Pathway: T-Lymphocyte: IFN gamma
Organism: Homo sapiens
SIGNOR pathway: SIGNOR-TLymphIFNG

CD4+ helper T cells (named TH cells) are key players for adaptive immunity. Upon contact with antigens and depending on the cytokine microenvironments, they are able to differentiate into three types of cells, named Th1, Th2 and T-reg. Th1 cells produce interferon gamma, Th2 cells produce IL-4 and IL-13, and T-reg produce IL-10. The master genes for these three cellular types ar T-BET for Th1, GATA3 for Th2 and finally FOXP3 for T-reg. Interferon gamma binds its receptor, which in turn activates JAK/STAT pathway using STAT1 as transcription factors. At transcriptional level, STAT1 is able to upregulate T-BET expression, which in turn is an IFN-gamma activator and an inhibitor of GATA3. IFN gamma transcription is promoted by TBET and downregulated by Prospero homeobox protein 1.

Causal relations, from stimulus to outcome:
- IFNGR1 (Interferon gamma receptor 1) is a component of IFNGR2/INFGR1 (complex).
  Evidence (PMID 19041276; Homo sapiens, macrophage): The activation of this signaling pathway involves the binding of IFN-g to two IFN-g receptor (IFN-gR) subunits, made up of respective IFNgR1:IFNgR2 pairs, which dimerize upon IFN-g binding to form the IFN-gR complex. Two JAKs, JAK1and JAK2,which bind to each IFN-gR subunits, respectively through their N-terminal domains, both become activated by tyrosine phosphorylation in a JAK2-dependent process.
- IFNGR2 (Interferon gamma receptor 2) is a component of IFNGR2/INFGR1 (complex).
  Evidence (PMID 19041276; Homo sapiens, macrophage): The activation of this signaling pathway involves the binding of IFN-g to two IFN-g receptor (IFN-gR) subunits, made up of respective IFNgR1:IFNgR2 pairs, which dimerize upon IFN-g binding to form the IFN-gR complex. Two JAKs, JAK1and JAK2,which bind to each IFN-gR subunits, respectively through their N-terminal domains, both become activated by tyrosine phosphorylation in a JAK2-dependent process.
- PROX1 (Prospero homeobox protein 1) represses the expression of IFNG by transcriptional regulation (indirect).
  Evidence (PMID 20064070; Homo sapiens): Human PROX1 is involved in biologic functions closely tied to HIV infection, most notably as a negative regulator of interferon (IFN) gamma expression in T cells
- PROX1 down-regulates RORC (indirect).
  Evidence (PMID 23723244): In this study, we identify Prospero-related homeobox 1 (Prox1) as a novel co-repressor of the retinoic acid-related orphan receptors, RORgamma and RORalpha. Prox1 interacts directly with RORgamma and RORalpha and negatively regulates their transcriptional activity.
- IFNG (Interferon gamma) up-regulates the activity of IFNGR2/INFGR1 (complex) by binding.
  Evidence (PMID 23898330; Homo sapiens, macrophage): In the classical model of IFNgamma signaling, dimeric IFNgamma cross-links the IFNGR1 receptor subunit that results in allosteric changes in receptor cytoplasmic domain. This results in movement of JAK2 from receptor subunit IFNGR2 to IFNGR1. The JAKs autophosphorylate and then phosphorylate IFNGR1 cytoplasmic domain. This results in binding, phosphorylation, and dimer formation of STAT1_. The dimeric STAT1_ dissociates from receptor and undergoes nuclear translocation via an intrinsic NLS for specific gene activation
- IFNG up-regulates IFNGR1 by binding.
  Evidence (PMID 12438563; Homo sapiens): Ifn-g Binds to the ifn-g Receptor binding subunit (ifn-gR1;receptor chain 1), a species-specific cell surface transmembrane receptor chain (41, 42). A second transmembrane protein (ifn-gR2) (4345) is required for signal transduction
  Evidence (PMID 10986460; Homo sapiens): Molecular interactions among cytokines and cytokine receptors form the basis of many cell-signaling pathways relevant to immune function. Interferon-g (ifng) signals through a multimeric receptor complex consistingof two different but structurally related transmembrane chains: the high-affinityreceptor-binding subunit (ifn-gra) and a species-specific accessory factor (af-1 or ifn-grb).
- IFNG up-regulates IFNGR2 by binding.
  Evidence (PMID 7673114; Homo sapiens): Ifn-g Binds to the ifn-g Receptor binding subunit (ifn-gR1;receptor chain 1), a species-specific cell surface transmembrane receptor chain (41, 42). A second transmembrane protein (ifn-gR2) (43 45) is required for signal transduction
- IFNG up-regulates the activity of IFNGR1 by binding.
  Evidence (PMID 23898330; Homo sapiens, macrophage): In the classical model of IFNgamma signaling, dimeric IFNgamma cross-links the IFNGR1 receptor subunit that results in allosteric changes in receptor cytoplasmic domain. This results in movement of JAK2 from receptor subunit IFNGR2 to IFNGR1. The JAKs autophosphorylate and then phosphorylate IFNGR1 cytoplasmic domain. This results in binding, phosphorylation, and dimer formation of STAT1_. The dimeric STAT1_ dissociates from receptor and undergoes nuclear translocation via an intrinsic NLS for specific gene activation
- IFNGR1 up-regulates JAK1 by binding.
  Evidence (PMID 15864272; Homo sapiens): The only type ii ifn, ifn-g, binds a distinct cell-surface receptor, which is known as the type ii ifn receptor. This receptor is also composed of two subunits, ifngr1 and ifngr2, which are associated with jak1 and jak2, respectively. Activation of the jaks that are associated with the type i ifn receptor results in tyrosine phosphorylation of stat2
  Evidence (PMID 17063185; Homo sapiens): Interferon- (ifn;type ii ifn) induces reorganization of the ifn-receptor subunits, ifngr1 and ifngr2, activating the janus kinases jak1 and jak2, which are constitutively associated with each subunit, respectively
- IFNGR2/INFGR1 (complex: IFNGR1, IFNGR2) up-regulates the activity of STAT1 by binding.
  Evidence (PMID 23898330; Homo sapiens): In the classical model of IFNgamma signaling, dimeric IFNgamma cross-links the IFNGR1 receptor subunit that results in allosteric changes in receptor cytoplasmic domain. This results in movement of JAK2 from receptor subunit IFNGR2 to IFNGR1. The JAKs autophosphorylate and then phosphorylate IFNGR1 cytoplasmic domain. This results in binding, phosphorylation, and dimer formation of STAT1_. The dimeric STAT1_ dissociates from receptor and undergoes nuclear translocation via an intrinsic NLS for specific gene activation
- JAK1 (Tyrosine-protein kinase JAK1) up-regulates the activity of IFNGR2 by phosphorylation.
  Evidence (PMID 19041276; Homo sapiens): The activation of this signaling pathway involves the binding of IFN-g to two IFN-g receptor (IFN-gR) subunits, made up of respective IFNgR1:IFNgR2 pairs, which dimerize upon IFN-g binding to form the IFN-gR complex. Two JAKs, JAK1and JAK2,which bind to each IFN-gR subunits, respectively through their N-terminal domains, both become activated by tyrosine phosphorylation in a JAK2-dependent process.
- JAK1 up-regulates the activity of IFNGR2/INFGR1 (complex) by phosphorylation.
  Evidence (PMID 19041276; Homo sapiens, macrophage): The activation of this signaling pathway involves the binding of IFN-g to two IFN-g receptor (IFN-gR) subunits, made up of respective IFNgR1:IFNgR2 pairs, which dimerize upon IFN-g binding to form the IFN-gR complex. Two JAKs, JAK1and JAK2,which bind to each IFN-gR subunits, respectively through their N-terminal domains, both become activated by tyrosine phosphorylation in a JAK2-dependent process.
- JAK1 up-regulates IFNGR1 by phosphorylation at Tyr457 (KAPTSFGyDKPHVLV).
  Evidence (PMID 7615558; Homo sapiens): Interferon gamma activation of stat1alpha requires both jak1 and jak2 as well as tyrosine phosphorylation of the alpha chain of the ifngamma receptor.
- JAK1 up-regulates the activity of IFNGR1 by phosphorylation.
  Evidence (PMID 19041276; Homo sapiens, macrophage): The activation of this signaling pathway involves the binding of IFN-g to two IFN-g receptor (IFN-gR) subunits, made up of respective IFNgR1:IFNgR2 pairs, which dimerize upon IFN-g binding to form the IFN-gR complex. Two JAKs, JAK1and JAK2,which bind to each IFN-gR subunits, respectively through their N-terminal domains, both become activated by tyrosine phosphorylation in a JAK2-dependent process.
- JAK1 up-regulates the activity of STAT1 by phosphorylation at Tyr701 (DGPKGTGyIKTELIS).
  Evidence (PMID 9020188; Homo sapiens, HEK-293 cell): The stat1 and stat2 proteins are present in the cytoplasm of untreated cells;upon stimulation with ifn-g they become rapidly activated by tyrosine phosphorylation at a single site catalyzed by receptor associated jak (janus) kinases.
  Evidence (PMID 11823427; Homo sapiens, HeLa cell): The central event in cytokine_dependent transcriptional regulation is phosphorylation of STATs on a single tyrosine residue at their C_terminus (Darnell, 1997b). The reaction is catalyzed by cytokine receptor_associated tyrosine kinases of the Janus type (Jak) at the cell membrane and triggers the homo_ and heterodimerization of STAT molecules via reciprocal phosphotyrosine SH2 domain interactions
  Evidence (PMID 7657660; in vitro): Stat1 was phosphorylated at tyr 701 in jak immune complex kinase reaction. The stat1 and stat2 proteins are present in the cytoplasm of untreated cells;upon stimulation with ifn-g, They become rapidly activated by tyrosine phosphorylation at a single site catalyzed by receptor associated jak (janus) kinases.
- JAK1 up-regulates STAT1 by phosphorylation.
  Evidence (PMID 21576360; Homo sapiens): When IFN-γ binds to its receptor, the receptor-associated protein tyrosine kinases Janus kinase I (JAK1) and JAK2 are activated (37). This leads to the phosphorylation of STAT1, which then dimerizes, translocates to the nucleus, and activates its target promoters, including the pIV promoter of Ciita
- STAT1 (Signal transducer and activator of transcription 1-alpha/beta) up-regulates the activity of STAT1 by binding.
  Evidence (PMID 19041276; Homo sapiens): Each STAT1 monomer becomes tyrosine phosphorylated at tyrosine 701 by the JAKs, dissociates from the receptor to form a STAT1-STAT1 homodimer which translocates to the nucleus
- STAT1 up-regulates TBX21 (indirect).
  Evidence (PMID 16386358; Homo sapiens): T-bet is a transcription factor detected in Th1, but not in Th0 or Th2 cells. Its expression is up-regulated by IFN-gamma, through a STAT-1-dependent mechanism
- TBX21 (T-box transcription factor TBX21) increases the expression of IFNG by transcriptional regulation.
  Evidence (PMID 10761931; Mus musculus, EL-4 cell): T-bet Transactivates the IFNγ Gene and Represses the IL-2 Gene in EL4 Cells
  Evidence (PMID 17541280): T-bet is crucially implicated in Th1 differentiation due to its strong promoting activity for IFN-gamma gene transcription
- TBX21 up-regulates TBX21.
  Evidence (PMID 16386358; Homo sapiens): In turn, T-bet is an IFN-gamma activator (Szabo et al., 2000), thus creating an indirect positive feedback. Furthermore, it has been shown that ectopic T-bet is able to induce the transcription of its own gene
- TBX21 down-regulates GATA3 (indirect).
  Evidence (PMID 16386358; Homo sapiens): Conversely, T-bet is capable of inhibiting GATA-3 (Szabo et al., 2000). The mutual inhibition between GATA-3 and T-bet ensures that Th1 and Th2 cells express one or the other molecule (T-bet in Th1, and GATA-3 in Th2), but not both
- GATA3 (Trans-acting T-cell-specific transcription factor GATA-3) down-regulates TBX21 (indirect).
  Evidence (PMID 16386358; Homo sapiens): Conversely, T-bet is capable of inhibiting GATA-3 (Szabo et al., 2000). The mutual inhibition between GATA-3 and T-bet ensures that Th1 and Th2 cells express one or the other molecule (T-bet in Th1, and GATA-3 in Th2), but not both
- GATA3 up-regulates GATA3.
  Evidence (PMID 16386358; Homo sapiens): Experimental data indeed supports the existence of a positive circuit involvingGATA-3 that excludes IL-4 and STAT-6, specifically in mouse cells

Genes: GATA3, IFNG, IFNGR1, IFNGR2, JAK1, PROX1, RORC, STAT1, TBX21